# PIK3CA-PIK3R1-TRAF6 complex

Organism: Homo sapiens
Source: CORUM
Cell line: HEK293 cells
Purification: coimmunoprecipitation; far western blotting; chromatography technology
Reference: PMID 29729098

The PI3K-AKT signaling pathway regulates cell survival, proliferation, and migration. An abnormal activation of PI3K plays an important role in cancer development. TRAF6 was identified as a novel PIK3CA regulator. It interacts with and ubiquitinates PIK3CA, the PI3K catalytic subunit, to enhance PI3K activation. Overexpression of TRAF6 greatly enhances PI3K activation, leading to an increase in AKT phosphorylation and cell growth (PMID: 29729098).

Subunits (3):
- PIK3CA (phosphatidylinositol-4,5-bisphosphate 3-kinase catalytic subunit alpha): Phosphatidylinositol 4,5-bisphosphate 3-kinase catalytic subunit alpha isoform
- TRAF6 (TNF receptor associated factor 6): TNF receptor-associated factor 6
- PIK3R1 (phosphoinositide-3-kinase regulatory subunit 1): Phosphatidylinositol 3-kinase regulatory subunit alpha

Synonyms: GRB1-p110alpha-RNF85 complex
Functions: regulation of cell growth; protein ubiquitination; phosphatidylinositol 3-kinase regulator activity; phosphatidylinositol 3-kinase catalytic subunit binding; phosphatidylinositol 3-kinase binding
Disease: TRAF6 is involved in multiple human malignancies (PMID: 29729098).
Drugs: Copanlisib inhibits the catalytic activity of all four PI3Kisoforms (P110alpha, P110beta, P110delta, and P110gamma), with the highest selectivity for the PI3Kalpha and PI3Kdelta isoforms. These isoforms are commonly found in malignant B cells, namely chronic lymphocytic lymphoma (CLL) and diffuse large B cell lymphoma (DLBCL) (PMID: 33889376). Alpelisib (BYL719) is an orally bioavailable, small-molecule, alpha-specific PI3K inhibitor that selectively inhibits p110alpha approximately 50 times as strongly as other isoforms. The combination of alpelisib with fulvestrant had synergistic antitumor activity (PMID: 31091374).
